Organism: Homo sapiens
Source: UniProt tissue, tissue

Members (3):
1. CASP9, KCNMA1, PDE9A

Category: Myocytes